Relations of Homo sapiens EPB41L5 in Comparative Toxicogenomics Database, through Pathway Commons
Gene-to-gene relations here were derived automatically, often by joining two papers through a shared chemical. They need not mean that one gene acts on the other.

EPB41L5 has its expression controlled by NOG [PMID 27188386]; PPARA [PMID 19710929].
EPB41L5 has its state changed by AQP7 [PMID 11972053, 32406909]; AQP9 [PMID 11972053, 19341753, 32406909]; AS3MT [PMID 28537708, 32406909]; CTSL [PMID 23968587, 32406909]; GSTO1 [PMID 16930657, 32406909]; PNP [PMID 12928150, 19248796, 32406909]; SLCO1B1 [PMID 16479312, 32406909].
EPB41L5 is affected by (-)-demecolcine [PMID 23649840]; 17beta-estradiol [PMID 31614463]; 4,4'-sulfonyldiphenol [PMID 31601247]; Arsenic [PMID 21291286]; Copper [PMID 20971185]; Enterolactone [PMID 19167446]; Resveratrol [PMID 19167446]; all-trans-retinoic acid [PMID 21934132, 23724009, 33167477]; arsenite(3-) [PMID 32406909]; belinostat [PMID 26272509]; benzo[a]pyrene [PMID 20106945, 21839799, 26238291, 27901495, 32234424]; benzo[a]pyrene diol epoxide I [PMID 26238291]; bisphenol A [PMID 25181051, 26063408, 31601247, 33670352, 34947998]; butanal [PMID 26079696]; caffeine [PMID 35688186]; copper(II) sulfate [PMID 19549813]; coumarin [PMID 35688186]; coumestrol [PMID 19167446]; dicrotophos [PMID 28302478]; dorsomorphin [PMID 27188386]; entinostat [PMID 26272509, 27188386]; formaldehyde [PMID 23649840]; geldanamycin [PMID 26705709]; hydrogen peroxide [PMID 20044591]; mercury dibromide [PMID 26272509, 27188386].
EPB41L5 is affected by methylarsonous acid [PMID 24625837]; nickel atom [PMID 25583101]; panobinostat [PMID 26272509, 27188386]; paracetamol [PMID 21420995, 22230336]; phenylmercury acetate [PMID 26272509, 27188386]; pirinixic acid [PMID 19710929]; potassium chromate [PMID 22714537]; quercetin [PMID 21632981]; silicon dioxide [PMID 25895662]; sodium arsenite [PMID 29301061, 34032870, 37682722]; sunitinib [PMID 31533062]; temozolomide [PMID 31758290]; thimerosal [PMID 27188386]; trichostatin A [PMID 24935251, 26272509, 27188386, 28542535]; urethane [PMID 28818685]; valproic acid [PMID 23179753, 24383497, 24935251, 25979313, 26272509, 27188386 and 2 more]; vorinostat [PMID 26272509, 27188386].
EPB41L5 is in a complex with G3BP1.